Nalpha,Nalpha-Dimethyl-L-histidine (cpd02613) in ModelSEED biochemistry

formula C8H13N3O2, charge 0, mass 183.0; SMILES C[NH+](C)[C@@H](Cc1c[nH]cn1)C(=O)[O-]; InChIKey IMOBSLOLPCWZKQ-ZETCQYMHSA-N

Synonyms: (2S)-2-(dimethylazaniumyl)-3-(1H-imidazol-4-yl)propanoate; N(alpha),N(alpha)-dimethyl-L-histidine; N,N-Dimethylhistidine; nalpha-nalpha-dimethyl-L-histidine

KEGG C04259; MetaCyc NALPHANALPHA-DIMETHYL-L-HISTIDINE; ChEBI 57610

Formed in:
- S-Adenosyl-homocysteine + H+ + Hercynine => S-Adenosyl-L-methionine + Nalpha,Nalpha-Dimethyl-L-histidine (rxn03065, EC 2.1.1.44)
- S-Adenosyl-L-methionine + N-Methyl-L-histidine <=> S-Adenosyl-homocysteine + H+ + Nalpha,Nalpha-Dimethyl-L-histidine (rxn40300)